Pathway figure: Pseudomonas aeruginosa DesB Promotes Staphylococcus aureus Growth Inhibition in Coculture by Controlling the Synthesis of HAQs
Paper: Pseudomonas aeruginosa DesB Promotes Staphylococcus aureus Growth Inhibition in Coculture by Controlling the Synthesis of HAQs. Sejeong Kim, et al. PLoS One. 2015;10(7):e0134624. PMC4521719, F5

Caption: . Diagram of the metabolic pathway and possible mechanism related to the effect of Pseudomonas aeruginosa DesB on Staphylococcus aureus growth inhibition.
